Organism: Pseudomonas aeruginosa PAO1
Source: CollecTF

Activated targets (1):
- PA1897, hypothetical protein: site ACCTGCCCGGAAGGGCAGGTTGTCCC at NC_002516.2:2068990-2069015, Beta-gal reporter assay, DNAse footprinting, EMSA, Site directed mutagenesis, Visual sequence inspection, PMID 16390453

Regulon: PhzR regulon
Regulator gene: G3XD77, quorum-sensing control repressor
